L-methionine biosynthesis via salvage pathway in Saccharopolyspora erythraea (strain ATCC 11635 / DSM 40517 / JCM 4748 / NBRC 13426 / NCIMB 8594 / NRRL 2338)

Class: Amino-acid biosynthesis

Sub-pathway: L-methionine from S-methyl-5-thio-alpha-D-ribose 1-phosphate
Step 3 of 6: Enolase-phosphatase E1, gene mtnC (SACE_3607), UniProt A4FFQ6, EC 3.1.3.77
  5-methylsulfanyl-2,3-dioxopentyl phosphate + H2O = 1,2-dihydroxy-5-(methylsulfanyl)pent-1-en-3-one + phosphate [RHEA:21700]
  Cofactors: Mg(2+)
  Evidence for the pathway: by sequence model
Step 4 of 6: Enolase-phosphatase E1, gene mtnC (SACE_3607), UniProt A4FFQ6, EC 3.1.3.77
  5-methylsulfanyl-2,3-dioxopentyl phosphate + H2O = 1,2-dihydroxy-5-(methylsulfanyl)pent-1-en-3-one + phosphate [RHEA:21700]
  Cofactors: Mg(2+)
  Evidence for the pathway: by sequence model
Step 5 of 6: Acireductone dioxygenase, gene mtnD (SACE_3605), UniProt A4FFQ4, EC 1.13.11.54, 1.13.11.53
  1,2-dihydroxy-5-(methylsulfanyl)pent-1-en-3-one + O2 = 3-(methylsulfanyl)propanoate + CO + formate + 2 H(+) [RHEA:14161]
  1,2-dihydroxy-5-(methylsulfanyl)pent-1-en-3-one + O2 = 4-methylsulfanyl-2-oxobutanoate + formate + 2 H(+) [RHEA:24504]
  Cofactors: Fe(2+), Ni(2+)
  Evidence for the pathway: by sequence model
